3-deoxy-D-manno-octulosonate biosynthesis in Nitrobacter hamburgensis (strain DSM 10229 / NCIMB 13809 / X14)

Class: Carbohydrate biosynthesis

Sub-pathway: 3-deoxy-D-manno-octulosonate from D-ribulose 5-phosphate
Step 2 of 3: 2-dehydro-3-deoxyphosphooctonate aldolase, gene kdsA (Nham_1739), UniProt Q1QMJ3, EC 2.5.1.55
  D-arabinose 5-phosphate + phosphoenolpyruvate + H2O = 3-deoxy-alpha-D-manno-2-octulosonate-8-phosphate + phosphate [RHEA:14053]
  Location: Cytoplasm
  Evidence for the pathway: by sequence model
